Reaction catalysed:
- gamma-L-glutamyl-L-cysteine + glycine + ATP = glutathione + ADP + phosphate + H(+)
Rhea reactions: gamma-L-glutamyl-L-cysteine + glycine + ATP = glutathione + ADP + phosphate + H(+) (RHEA:13557)
Cofactors recorded on its proteins: Mg(2+) (79), Mn(2+) (67)
Pathways recorded on its proteins:
- Sulfur metabolism; glutathione biosynthesis; glutathione from L-cysteine and L-glutamate (95)

Swiss-Prot proteins (80 in 80 organisms):
- Agrobacterium fabrum (strain C58 / ATCC 33970) (Agrobacterium tumefaciens (strain C58)): gshB (Q8UII5)
- Anaplasma centrale: gshB (P35667)
- Arabidopsis thaliana (Mouse-ear cress): GSH2 (P46416)
- Bordetella bronchiseptica (strain ATCC BAA-588 / NCTC 13252 / RB50) (Alcaligenes bronchisepticus): gshB (Q7WKF5)
- Bordetella parapertussis (strain 12822 / ATCC BAA-587 / NCTC 13253): gshB (Q7W910)
- Bordetella pertussis (strain Tohama I / ATCC BAA-589 / NCTC 13251): gshB (Q7VY62)
- Bos taurus (Bovine): GSS (Q5EAC2)
- Bradyrhizobium diazoefficiens (strain JCM 10833 / BCRC 13528 / IAM 13628 / NBRC 14792 / USDA 110): gshB (Q89WL0)
- Brassica juncea (Indian mustard) (Sinapis juncea): GSH2 (O23732)
- Brucella melitensis biotype 1 (strain ATCC 23456 / CCUG 17765 / NCTC 10094 / 16M): gshB (Q8YE82)
- Brucella suis biovar 1 (strain 1330): gshb (Q8FXW6)
- Buchnera aphidicola subsp. Acyrthosiphon pisum (strain APS) (Acyrthosiphon pisum symbiotic bacterium): gshB (P57612)
- Buchnera aphidicola subsp. Baizongia pistaciae (strain Bp): gshB (P59495)
- Buchnera aphidicola subsp. Schizaphis graminum (strain Sg): gshB (Q8K931)
- Caulobacter vibrioides (strain ATCC 19089 / CIP 103742 / CB 15) (Caulobacter crescentus): gshB (Q9ABS9)
- Chromobacterium violaceum (strain ATCC 12472 / DSM 30191 / JCM 1249 / CCUG 213 / NBRC 12614 / NCIMB 9131 / NCTC 9757 / MK): gshB (Q7NQ65)
- Citrobacter rodentium: gshB (A0A482PU20)
- Clostridium perfringens (strain 13 / Type A): gshAB (Q8XK30)
- Coxiella burnetii (strain RSA 493 / Nine Mile phase I): gshB (Q83AL0)
- Desulfotalea psychrophila (strain LSv54 / DSM 12343): gshAB (Q6ANW2)
- Dictyostelium discoideum (Social amoeba): gshB (Q54E83)
- Enterococcus faecalis (strain ATCC 700802 / V583): gshAB (Q82ZG8)
- Escherichia coli (strain K12): gshB (P04425)
- Escherichia coli O127:H6 (strain E2348/69 / EPEC): gshB (B7UHZ4)
- Escherichia coli O157:H7: gshB (P58578)
- Escherichia coli O6:H1 (strain CFT073 / ATCC 700928 / UPEC): gshB (Q8FE30)
- Gloeobacter violaceus (strain ATCC 29082 / PCC 7421): gshB (Q7NF44)
- Homo sapiens (Human): GSS (P48637)
- Lactiplantibacillus plantarum (strain ATCC BAA-793 / NCIMB 8826 / WCFS1) (Lactobacillus plantarum): gshAB (Q88UW5)
- Listeria innocua serovar 6a (strain ATCC BAA-680 / CLIP 11262): gshAB (Q926X7)
- Listeria monocytogenes serotype 4b (strain F2365): gshAB (Q71VZ1)
- Listeria monocytogenes serovar 1/2a (strain ATCC BAA-679 / EGD-e): gshAB (Q8Y3R3)
- Listeria welshimeri serovar 6b (strain ATCC 35897 / DSM 20650 / CCUG 15529 / CIP 8149 / NCTC 11857 / SLCC 5334 / V8): gshAB (A0AMA3)
- Macaca fascicularis (Crab-eating macaque) (Cynomolgus monkey): GSS (Q8HXX5)
- Mannheimia succiniciproducens (strain KCTC 0769BP / MBEL55E): gshAB (Q65RX0)
- Mesorhizobium japonicum (strain LMG 29417 / CECT 9101 / MAFF 303099) (Mesorhizobium loti (strain MAFF 303099)): gshB (Q98DE8)
- Mus musculus (Mouse): Gss (P51855)
- Neisseria meningitidis serogroup A / serotype 4A (strain DSM 15465 / Z2491): gshB (Q9JTJ6)
- Neisseria meningitidis serogroup B (strain ATCC BAA-335 / MC58): gshB (Q9JYJ3)
- Nitrosomonas europaea (strain ATCC 19718 / CIP 103999 / KCTC 2705 / NBRC 14298): gshB (Q82V16)
- Nostoc sp. (strain PCC 7120 / SAG 25.82 / UTEX 2576): gshB (P45480)
- Parasynechococcus marenigrum (strain WH8102): gshB (Q7U3W8)
- Pasteurella multocida (strain Pm70): gshAB (Q9CM00)
- Photorhabdus laumondii subsp. laumondii (strain DSM 15139 / CIP 105565 / TT01) (Photorhabdus luminescens subsp. laumondii): gshB (Q7M7H8)
- Prochlorococcus marinus (strain MIT 9313): gshB (Q7TUK9)
- Prochlorococcus marinus (strain SARG / CCMP1375 / SS120): gshB (Q7TVB0)
- Prochlorococcus marinus subsp. pastoris (strain CCMP1986 / NIES-2087 / MED4): gshB (Q7TUG9)
- Pseudomonas aeruginosa (strain ATCC 15692 / DSM 22644 / CIP 104116 / JCM 14847 / LMG 12228 / 1C / PRS 101 / PAO1): gshB (Q9I697)
- Pseudomonas putida (strain ATCC 47054 / DSM 6125 / CFBP 8728 / NCIMB 11950 / KT2440): gshB (Q88D35)
- Pseudomonas syringae pv. tomato (strain ATCC BAA-871 / DC3000): gshB (Q87VA4)
- Ralstonia nicotianae (strain ATCC BAA-1114 / GMI1000) (Ralstonia solanacearum): gshB (P58579)
- Rattus norvegicus (Rat): Gss (P46413)
- Rhizobium meliloti (strain 1021) (Ensifer meliloti) (Sinorhizobium meliloti): gshB (Q92SN3)
- Rhodopseudomonas palustris (strain ATCC BAA-98 / CGA009): gshB (P61396)
- Saccharomyces cerevisiae (strain ATCC 204508 / S288c) (Baker's yeast): GSH2 (Q08220)
- Salmonella typhi: gshB (P58581)
- Salmonella typhimurium (strain LT2 / SGSC1412 / ATCC 700720): gshB (P58580)
- Schizosaccharomyces pombe (strain 972 / ATCC 24843) (Fission yeast): gsa1 (P35669)
- Shewanella oneidensis (strain ATCC 700550 / JCM 31522 / CIP 106686 / LMG 19005 / NCIMB 14063 / MR-1): gshB (Q8EIK8)
- Shigella flexneri: gshB (Q83Q91)
- Solanum lycopersicum (Tomato) (Lycopersicon esculentum): GSH2 (O22494)
- Streptococcus agalactiae serotype III (strain NEM316): gshAB (Q8E399)
- Streptococcus agalactiae serotype V (strain ATCC BAA-611 / 2603 V/R): gshAB (Q8DXM9)
- Streptococcus mutans serotype c (strain ATCC 700610 / UA159): gshAB (Q8DW15)
- Streptococcus thermophilus (strain ATCC BAA-250 / LMG 18311): gshAB (Q5M3J8)
- Streptococcus thermophilus (strain CNRZ 1066): gshAB (Q5LYY5)
- Synechococcus elongatus (strain ATCC 33912 / PCC 7942 / FACHB-805) (Anacystis nidulans R2): gshB (O32463)
- Synechocystis sp. (strain ATCC 27184 / PCC 6803 / Kazusa): gshB (P73493)
- Thermosynechococcus vestitus (strain NIES-2133 / IAM M-273 / BP-1): gshB (Q8DKF1)
- Vibrio cholerae serotype O1 (strain ATCC 39315 / El Tor Inaba N16961): gshB (Q9KUP7)
- Vibrio parahaemolyticus serotype O3:K6 (strain RIMD 2210633): gshB (Q87LK1)
- Vibrio vulnificus (strain CMCP6): gshB (Q8DCA9)
- Vibrio vulnificus (strain YJ016): gshB (Q7MHK1)
- Wigglesworthia glossinidia brevipalpis: gshB (Q8D335)
- Xanthomonas campestris pv. campestris (strain ATCC 33913 / DSM 3586 / NCPPB 528 / LMG 568 / P 25): gshB (Q8P6P1)
- Xanthomonas citri pv. citri (strain 306): gshB (Q8PHZ5)
- Xenopus laevis (African clawed frog): gss (P35668)
- Xylella fastidiosa (strain 9a5c): gshB (Q9PC29)
- Xylella fastidiosa (strain Temecula1 / ATCC 700964): gshB (Q87D42)
- Yersinia pestis: gshB (P58582)

This is EC 6.3.2.3, glutathione synthase.
Other names: glutathione synthetase; GSH synthetase
Class: Ligases (EC 6.-.-.-) > Forming carbon-nitrogen bonds (EC 6.3.-.-) > Acid--amino-acid ligases (peptide synthases) (EC 6.3.2.-)
